Operon: galS
Species: Escherichia coli K-12 MG1655
Database: RegulonDB 14.5
Location: 2240628-2241668, reverse strand
Promoter sequences: the transcription start is the capital letter

Genes in order:
1. galS (b2151): DNA-binding transcriptional dual regulator GalS

Transcription units:
- galS, from promoter galSp (sigma70), start -42 from galS, sequence tttccattgctgtgactcgattcacgaagtcctgtattcagtgctgacaaaatagccgccAgcaagcagtcatttactgca; activated by CRP-cyclic-AMP; repressed by GalR, GalS. Unrated evidence, PMID 8416900, 35694815.
